RHEA:43700: juvenile hormone-III synthase

Enzyme classification: EC 2.1.1.325, juvenile hormone-III synthase
Equation: (2E,6E)-farnesoate + S-adenosyl-L-methionine = methyl (2E,6E)-farnesoate + S-adenosyl-L-homocysteine
Left side:
- (2E,6E)-farnesoate: CHEBI:83276; formula C15H23O2, charge -1; SMILES CC(C)=CCC/C(C)=C/CC/C(C)=C/C(=O)[O-]
- S-adenosyl-L-methionine [S-adenosyl-L-methionine zwitterion]: CHEBI:59789; formula C15H23N6O5S, charge 1; SMILES C[S+](CC[C@H]([NH3+])C(=O)[O-])C[C@H]1O[C@@H](n2cnc3c(N)ncnc32)[C@H](O)[C@@H]1O
Right side:
- methyl (2E,6E)-farnesoate [methyl farnesoate]: CHEBI:80535; formula C16H26O2, charge 0; SMILES COC(=O)/C=C(\C)CC/C=C(\C)CCC=C(C)C
- S-adenosyl-L-homocysteine [S-adenosyl-L-homocysteine zwitterion]: CHEBI:57856; formula C14H20N6O5S, charge 0; SMILES Nc1ncnc2c1ncn2[C@@H]1O[C@H](CSCC[C@H]([NH3+])C(=O)[O-])[C@@H](O)[C@H]1O
Reaction SMILES (left to right): CC(C)=CCC/C(C)=C/CC/C(C)=C/C(=O)[O-].C[S+](CC[C@H]([NH3+])C(=O)[O-])C[C@H]1O[C@@H](N2C=NC3=C2N=CN=C3N)[C@H](O)[C@@H]1O>>COC(=O)/C=C(\C)CC/C=C(\C)CCC=C(C)C.NC1=NC=NC2=C1N=CN2[C@@H]1O[C@H](CSCC[C@H]([NH3+])C(=O)[O-])[C@@H](O)[C@H]1O
Status: approved, chemically balanced.
Gene Ontology function: GO:0019010 farnesoic acid O-methyltransferase activity
Cross-references: MetaCyc RXN-11587; KEGG R08147

Enzymes curated in Swiss-Prot (3 proteins, 3 organisms):
- Arabidopsis thaliana (Mouse-ear cress): FAMT, Farnesoic acid carboxyl-O-methyltransferase (Q9FYC4; experimental; PMID:16165084)
- Bombyx mori (Silk moth): JHAMT, Juvenile hormone acid O-methyltransferase (Q767F1; experimental; PMID:14530389)
- Drosophila melanogaster (Fruit fly): jhamt, Juvenile hormone acid O-methyltransferase (Q9VJK8; experimental; PMID:18549957)

Literature: PMID:14530389, PMID:18549957
